Curated chemical-gene interactions, Comparative Toxicogenomics Database
Organism: Mus musculus

Interactions in context:
- FAS protein affects the susceptibility to the compound (PMID 12595153)
- FASL protein affects the susceptibility to the compound (PMID 12595153)

Compound: nitrobenzene (MeSH C036077)
